Organism: Desulfotalea psychrophila (strain LSv54 / DSM 12343)

Sub-pathway: 2-hydroxy-3-oxobutyl phosphate from D-ribulose 5-phosphate
Step 1 of 1: 3,4-dihydroxy-2-butanone 4-phosphate synthase, gene ribB (DP0701), UniProt Q6AQE3, EC 4.1.99.12
  D-ribulose 5-phosphate = (2S)-2-hydroxy-3-oxobutyl phosphate + formate + H(+) [RHEA:18457]
  Cofactors: Mg(2+), Mn(2+)
  Function: Catalyzes the conversion of D-ribulose 5-phosphate to formate and 3,4-dihydroxy-2-butanone 4-phosphate.
  Evidence for the pathway: by sequence model

Sub-pathway: riboflavin from 2-hydroxy-3-oxobutyl phosphate and 5-amino-6-(D-ribitylamino)uracil
Step 1 of 2: 6,7-dimethyl-8-ribityllumazine synthase, gene ribH (DP1101), UniProt Q6AP94, EC 2.5.1.78
  (2S)-2-hydroxy-3-oxobutyl phosphate + 5-amino-6-(D-ribitylamino)uracil = 6,7-dimethyl-8-(1-D-ribityl)lumazine + phosphate + 2 H2O + H(+) [RHEA:26152]
  Evidence for the pathway: by sequence model

Pathway: riboflavin biosynthesis (cofactor biosynthesis) in Desulfotalea psychrophila (strain LSv54 / DSM 12343).
